Ponce-de-Léon2013 - Genome scale metabolic model for Blattabacterium cuenoti (iMP240) (BioModels MODEL1311070000): Glycerophospholipid Metabolism
Organism: Blattabacterium cuenoti
8 reactions and 4 genes.

1. glycerol-3-phosphate acyltransferase (C12:0) (G3PAT120), EC 2.3.1.15
   Dodecanoyl-ACP (n-C12:0ACP)_C23H43N2O8PRS + Glycerol 3-phosphate_C3H7O6P => 1-dodecanoyl-sn-glycerol 3-phosphate_C15H29O7P1 + acyl carrier protein_C11H21N2O7PRS  (cytosol)
   Genes: BLBBGE_599

2. 1-tetradecanoyl-sn-glycerol 3-phosphate O-acyltransferase (n-C12:0) (AGPAT120), EC 2.3.1.51
   1-dodecanoyl-sn-glycerol 3-phosphate_C15H29O7P1 + Dodecanoyl-ACP (n-C12:0ACP)_C23H43N2O8PRS => acyl carrier protein_C11H21N2O7PRS + 1,2-didodecanoyl-sn-glycerol 3-phosphate_C27H51O8P1  (cytosol)
   Genes: BLBBGE_508

3. CDP-diacylglycerol synthetase (n-C12:0) (DASYN120), EC 2.7.7.41
   CTP_C9H12N3O14P3 + H+_H + 1,2-didodecanoyl-sn-glycerol 3-phosphate_C27H51O8P1 => CDP-1,2-didodecanoylglycerol_C36H63N3O15P2 + Diphosphate_HO7P2  (cytosol)
   Genes: BLBBGE_224

4. glycerol-3-phosphate acyltransferase (C16:0) (G3PAT160), EC 2.3.1.15
   Glycerol 3-phosphate_C3H7O6P + Palmitoyl-ACP (n-C16:0ACP)_C27H51N2O8PRS => 1-hexadecanoyl-sn-glycerol 3-phosphate_C19H37O7P1 + acyl carrier protein_C11H21N2O7PRS  (cytosol)
   Genes: BLBBGE_599

5. 1-hexadecanoyl-sn-glycerol 3-phosphate O-acyltransferase (n-C16:0) (AGPAT160), EC 2.3.1.51
   1-hexadecanoyl-sn-glycerol 3-phosphate_C19H37O7P1 + Palmitoyl-ACP (n-C16:0ACP)_C27H51N2O8PRS => acyl carrier protein_C11H21N2O7PRS + 1,2-dihexadecanoyl-sn-glycerol 3-phosphate_C35H67O8P1  (cytosol)
   Genes: BLBBGE_508

6. CDP-diacylglycerol synthetase (n-C16:0) (DASYN160), EC 2.7.7.41
   CTP_C9H12N3O14P3 + H+_H + 1,2-dihexadecanoyl-sn-glycerol 3-phosphate_C35H67O8P1 => CDP-1,2-dihexadecanoylglycerol_C44H79N3O15P2 + Diphosphate_HO7P2  (cytosol)
   Genes: BLBBGE_224

7. Phosphatidylserine decarboxylase (n-C12:0) (PSD120), EC 4.1.1.65
   H+_H + phosphatidylserine (didodecanoyl, n-C12:0)_C30H57N1O10P1 => CO2_CO2 + phosphatidylethanolamine (didodecanoyl, n-C12:0)_C29H58N1O8P1  (cytosol)
   Genes: BLBBGE_225

8. Phosphatidylserine decarboxylase (n-C16:0) (PSD160), EC 4.1.1.65
   H+_H + phosphatidylserine (dihexadecanoyl, n-C16:0)_C38H73N1O10P1 => CO2_CO2 + phosphatidylethanolamine (dihexadecanoyl, n-C16:0)_C37H74N1O8P1  (cytosol)
   Genes: BLBBGE_225